Pathway figure: Technical Challenges When Performing Ultrasound‐Guided Peripheral Intravenous Placement in Children
Paper: Technical Challenges When Performing Ultrasound‐Guided Peripheral Intravenous Placement in Children. Maria Moustaqim‐Barrette, et al. Paediatr Anaesth. 2025 Nov 12;36(2). PMC12779195, F6

Caption: IV escalation pathway for inpatients, ED, NICU, and CCU
